Pyridoxine <=> 1-Deoxy-D-xylulose + 4-Hydroxy-L-threonine
KEGG reaction R01913

## Equation
Pyridoxine <=> 1-Deoxy-D-xylulose + 4-Hydroxy-L-threonine

## Compounds
* Pyridoxine (C00314, C8H11NO3)
* 4-Hydroxy-L-threonine (C06056, C4H9NO4)
* 1-Deoxy-D-xylulose (C06257, C5H10O4)

## Substrate-product pairs
* Pyridoxine / 4-Hydroxy-L-threonine (RC00621)
* Pyridoxine / 1-Deoxy-D-xylulose (RC03202)

## Pathways
* Vitamin B6 metabolism (map00750)

## Comment
* incomplete reaction
